RAD27 (SGD:S000001596)
GO-CAM causal activity model. Organism: Saccharomyces cerevisiae S288C.

Annotated activities:
- RAD27 has 5'-3' exonuclease activity [PMID 9166764]
- RAD27 has 5'-flap endonuclease activity [PMID 11825897]
- RAD27 has gap endonuclease activity; part of maintenance of DNA trinucleotide repeats [PMID 17138563]
- RAD27 acts in gene conversion at mating-type locus [PMID 10025407]
- RAD27 acts in maintenance of DNA repeat elements [PMID 41140146]
- RAD27 acts in maintenance of DNA trinucleotide repeats [PMID 16079237]
- RAD27 acts in DNA replication, removal of RNA primer [PMID 16837458]
- RAD27 acts in double-strand break repair via nonhomologous end joining [PMID 15342630]
Other statements:
- RAD27 (located in cytosol) [PMID 22932476]
- RAD27 (located in mitochondrion) [PMID 19699691]
- RAD27 (located in nucleus) [PMID 14562095]
- RAD27 (located in nucleus) [PMID 19699691]
- RAD27 (located in nucleus) [PMID 22932476]